Regulon: HutC regulon
Organism: Paracoccus denitrificans PD1222
Source: RegPrecise 3
Regulator type: Transcription factor
Regulation mode: repressor
Size: 12 genes in 2 operons
Method: comparative genomics reconstruction; positions are relative to the first gene's start codon
Biological process: Histidine utilization
Effector: cis-Urocanic acid
Regulator family: GntR/Others
Regulator locus tag: Pden_4940, Pden_0708
Regulog: HutC - Rhodobacterales

Regulated operons:
Operon hutI-hutH-hutG-COG1804 (CaiB)-COG1960 (CaiA)-hutU-COG834 (HisJ)-COG765 (HisM)-COG4160 (ArtM)-COG1126 (GlnQ)
  Sites: AATAAGTTTAGACATAGA at -73 (score 4.4); AATAAGTTTAGACATAGA at -50 (score 4.4)
  hutI (Pden_0710): Imidazolonepropionase (EC 3.5.2.7)
  hutH (Pden_0711): Histidine ammonia-lyase (EC 4.3.1.3)
  hutG (Pden_0712): N-formylglutamate deformylase (EC 3.5.1.68)
  COG1804 (CaiB) (Pden_0713): CAIB/BAIF family protein
  COG1960 (CaiA) (Pden_0714): Acyl-CoA dehydrogenase, short-chain specific (EC 1.3.99.2)
  hutU (Pden_0715): Urocanate hydratase (EC 4.2.1.49)
  COG834 (HisJ) (Pden_0716): ABC amino acid transporter, periplasmic binding protein
  COG765 (HisM) (Pden_0717): ABC amino acid transporter, permease component
  COG4160 (ArtM) (Pden_0718): ABC amino acid transporter, permease component
  COG1126 (GlnQ) (Pden_0719): ABC amino acid transporter, ATPase component
Operon hutF-hutC
  Sites: TCTATGTCTAAACTTATT at -64 (score 4.4); TCTATGTCTAAACTTATT at -41 (score 4.4)
  hutF (Pden_0709): Formiminoglutamic iminohydrolase (EC 3.5.3.13)
  hutC (Pden_0708): Histidine utilization repressor, GntR family
